Relations of Homo sapiens 5alpha-Dihydrotestosterone sulfate in Recon X, through Pathway Commons
Pathway Commons derived these pairs by rule from the database's reactions. Any PMIDs belong to those reactions, and may not test the pair.

5alpha-Dihydrotestosterone sulfate is produced from 17beta-hydroxy-5alpha-androstan-3-one [PMID 1588921, 11886493, 16399349]; 3'-phosphonato-5'-adenylyl sulfate(4-) [PMID 1588921, 16399349]; sulfate [PMID 11886493].
5alpha-Dihydrotestosterone sulfate is used to produce 17beta-hydroxy-5alpha-androstan-3-one [PMID 11886493]; sulfate [PMID 11886493].